# Zur regulon

Organism: Fervidobacterium nodosum Rt17-B1
Source: RegPrecise 3
Regulator type: Transcription factor
Regulation mode: repressor
Size: 3 genes in 1 operons
Method: comparative genomics reconstruction; positions are relative to the first gene's start codon

Regulated operons:
Operon znuA-znuC-znuB
  Site: ATGAAAATGATTTTCATTTTCAA at -460 (score 6.3)
  znuA (Fnod_0860): Zinc uptake ABC transport system, zinc-binding protein
  znuC (Fnod_0859): Zinc uptake ABC transport system, ATP-binding protein
  znuB (Fnod_0858): Zinc uptake ABC transport system, permease protein

Biological process: Zinc homeostasis
Effector: Zinc ion, (Zn2+)
Regulator family: FUR
Regulog: Zur - Thermotogales
